N-(1-amino-3,3-dimethyl-1-oxobutan-2-yl)-1-pentyl-1H-indazole-3-carboxamide
Mus musculus, Comparative Toxicogenomics Database, MeSH C586093

Effects on cell and tissue processes:
- N-(1-amino-3,3-dimethyl-1-oxobutan-2-yl)-1-pentyl-1H-indazole-3-carboxamide results in increased negative regulation of locomotion involved in locomotory behavior (PMID 26875756)
